Tmem65 (MGI:MGI:1922118)
Organism: Mus musculus
Type: Gene Ontology causal activity model

Other statements:
- Tmem65 (located in mitochondrion) [PMID 18614015]